# crocetin dialdehyde synthase
KEGG ortholog K22458
Symbol: CCD2
EC: 1.13.11.84

Reactions catalysed:
* Zeaxanthin + Oxygen <=> beta-Citraurin + (3S)-3-Hydroxycyclocitral (R10843)
* beta-Citraurin + Oxygen <=> Crocetin dialdehyde + (3S)-3-Hydroxycyclocitral (R10844)

Pathways:
* Biosynthesis of various plant secondary metabolites (map00999)
* Metabolic pathways (map01100)
* Biosynthesis of secondary metabolites (map01110)

Functional classification:
* Enzymes > 1. Oxidoreductases > 1.13  Acting on single donors with incorporation of molecular oxygen (oxygenases) > 1.13.11  With incorporation of two atoms of oxygen > 1.13.11.84  crocetin dialdehyde synthase

References:
* Frusciante S et al. Novel carotenoid cleavage dioxygenase catalyzes the first dedicated step in saffron crocin biosynthesis. Proc Natl Acad Sci U S A 111:12246-51 (2014) doi:10.1073/pnas.1404629111
